MNXR193563: reaction in the MetaNetX namespace

Reaction: GDP (MNXM1103285) + beta-D-Man-(1->4)-beta-D-Glc-(1->3)-alpha-D-GalNAc-PP-Und (MNXM1132641) + H(+) (MNXM1) = GDP-alpha-D-mannose (MNXM1104188) + beta-D-Glc-(1->3)-alpha-D-GalNAc-PP-Und (MNXM1132632)
Mass and charge balanced.
Compounds:
- GDP (MNXM1103285; chebi:58189), C10H12N5O11P2, charge -3, SMILES NC1=NC2=C(N=CN2[C@@H]2O[C@H](COP(=O)([O-])OP(=O)([O-])[O-])[C@@H](O)[C@H]2O)C(=O)N1
- beta-D-Man-(1->4)-beta-D-Glc-(1->3)-alpha-D-GalNAc-PP-Und (MNXM1132641; metacycM:CPD-23924), C75H123NO22P2, charge -2, SMILES CC(=O)N[C@H]1[C@@H](OP(=O)([O-])OP(=O)([O-])OC/C=C(/C)CC/C=C(/C)CC/C=C(/C)CC/C=C(/C)CC/C=C(/C)CC/C=C(/C)CC/C=C(/C)CC/C=C(/C)CC/C=C(\C)CC/C=C(\C)CCC=C(C)C)O[C@H](CO)[C@H](O)[C@@H]1O[C@@H]1O[C@H](CO)[C@@H](O[C@@H]2O[C@H](CO)[C@@H](O)[C@H](O)[C@@H]2O)[C@H](O)[C@H]1O
- H(+) (MNXM1; mnx:PROTON), H, charge 1, SMILES [H+]
- GDP-alpha-D-mannose (MNXM1104188; chebi:57527), C16H23N5O16P2, charge -2, SMILES NC1=NC2=C(N=CN2[C@@H]2O[C@H](COP(=O)([O-])OP(=O)([O-])O[C@H]3O[C@H](CO)[C@@H](O)[C@H](O)[C@@H]3O)[C@@H](O)[C@H]2O)C(=O)N1
- beta-D-Glc-(1->3)-alpha-D-GalNAc-PP-Und (MNXM1132632; metacycM:CPD-23907), C69H113NO17P2, charge -2, SMILES CC(=O)N[C@H]1[C@@H](OP(=O)([O-])OP(=O)([O-])OC/C=C(/C)CC/C=C(/C)CC/C=C(/C)CC/C=C(/C)CC/C=C(/C)CC/C=C(/C)CC/C=C(/C)CC/C=C(/C)CC/C=C(\C)CC/C=C(\C)CCC=C(C)C)O[C@H](CO)[C@H](O)[C@@H]1O[C@@H]1O[C@H](CO)[C@@H](O)[C@H](O)[C@H]1O
EC numbers: 2.4.1

The same reaction in each source database:
- MetaCyc RXN-21957: GDP-alpha-D-mannose + beta-D-Glc-(1->3)-alpha-D-GalNAc-PP-Und => GDP + beta-D-Man-(1->4)-beta-D-Glc-(1->3)-alpha-D-GalNAc-PP-Und + H+
